Published model T_Maritima: Respiration
Organism: Thermotoga maritima MSB8
1 reaction and 8 genes.
The model file names no subsystems; reactions are grouped by the subsystem or pathway that their identifiers have in BiGG, VMH, KEGG or MetaCyc, so a group may be only a fragment of its pathway.

1. ATP synthase (four protons for one ATP)
   ADP [cytoplasm] + 4 H+ [extracellular] + Phosphate [cytoplasm] -> ATP [cytoplasm] + H2O [cytoplasm] + 3 H+ [cytoplasm]
   Genes: TM_1612 and TM_1616 and TM_1609 and TM_1610 and TM_1615 and TM_1614 and TM_1611 and TM_1613